multi drug efflux transporter activity enabled by abcg2a Drer
GO-CAM causal activity model. Organism: Danio rerio.

Activities:
1. xenobiotic transmembrane transporter activity, enabled by abcg2a [PMID 38491505]

2. xenobiotic transmembrane transporter activity, enabled by abcg2b [PMID 38491505]

3. xenobiotic transmembrane transporter activity, enabled by abcg2c [PMID 38491505]

Gene products: abcg2a, abcg2b, abcg2c